Pathway: isopentenyl diphosphate biosynthesis via mevalonate pathway
Organism: Eremothecium gossypii (strain ATCC 10895 / CBS 109.51 / FGSC 9923 / NRRL Y-1056) (Yeast) (Ashbya gossypii)

Class: Isoprenoid biosynthesis

Sub-pathway: isopentenyl diphosphate from (R)-mevalonate
Step 3 of 3: Diphosphomevalonate decarboxylase, gene MVD1 (AGL232C), UniProt Q751D8, EC 4.1.1.33
  (R)-5-diphosphomevalonate + ATP => isopentenyl diphosphate + ADP + CO2 + phosphate [RHEA:23732]
  Evidence for the pathway: by similarity
